2 L-cysteinylglycine + [protein]-disulfide = L-cystine-bis-glycine + [protein]-dithiol
Rhea reaction RHEA:86315

Left side:
- 2 x L-cysteinylglycine [L-cysteinylglycine zwitterion]: CHEBI:61694; formula C5H10N2O3S, charge 0; SMILES [NH3+][C@@H](CS)C(=O)NCC(=O)[O-]
- [protein]-disulfide: GENERIC:10593; reactive part L-cystine residue (CHEBI:50058)
Right side:
- L-cystine-bis-glycine [L-Cys-Gly disulfide dizwitterion]: CHEBI:143812; formula C10H18N4O6S2, charge 0; SMILES [NH3+][C@@H](CSSC[C@H]([NH3+])C(=O)NCC(=O)[O-])C(=O)NCC(=O)[O-]
- [protein]-dithiol: GENERIC:10594; reactive part L-cysteine residue (CHEBI:29950, position C1); reactive part L-cysteine residue (CHEBI:29950, position C2)
Reaction SMILES (left to right): [NH3+][C@@H](CS)C(=O)NCC(=O)[O-].[NH3+][C@@H](CS)C(=O)NCC(=O)[O-].*N[C@@H](CSSC[C@H](N*)C(*)=O)C(*)=O>>[NH3+][C@@H](CSSC[C@H]([NH3+])C(=O)NCC(=O)[O-])C(=O)NCC(=O)[O-].*N[C@@H](CS)C(*)=O.*N[C@@H](CS)C(*)=O
Status: approved, chemically balanced.

Enzymes curated in Swiss-Prot (4 proteins, 4 organisms):
- Homo sapiens (Human): IFI30, Gamma-interferon-inducible lysosomal thiol reductase (P13284; physiological direction left-to-right; experimental; PMID:10852914)
- Bos taurus (Bovine): IFI30, Gamma-interferon-inducible lysosomal thiol reductase (A6QPN6; physiological direction left-to-right; by similarity)
- Rattus norvegicus (Rat): Ifi30, Gamma-interferon-inducible lysosomal thiol reductase (Q499T2; physiological direction left-to-right; by similarity)
- Sus scrofa (Pig): IFI30, Gamma-interferon-inducible-lysosomal thiol reductase (B3SP85; physiological direction left-to-right; by similarity)

Literature: PMID:10852914
